# Divinylprotochlorophyllide
KEGG compound C11831
Also called: 2,4-Divinylprotochlorophyllide; Mg-2,4-divinyl-phaeoporphyrin a5-monomethylester; 3,8-Divinyl protochlorophyllide a

Properties:
  Formula: C35H30MgN4O5
  Exact mass: 610.2067
  Mol weight: 610.94

Reactions:
  13(1)-Oxo-magnesium-protoporphyrin IX 13-monomethyl ester + NADPH + H+ + Oxygen <=> Divinylprotochlorophyllide + NADP+ + 2 H2O (R06267, EC 1.14.13.81)
  13(1)-Oxo-magnesium-protoporphyrin IX 13-monomethyl ester + S-Adenosyl-L-methionine <=> Divinylprotochlorophyllide + 5'-Deoxyadenosine + L-Methionine (R06270, EC 1.21.98.3)
  Divinylprotochlorophyllide + 2 H+ <=> Protochlorophyllide (R06271)
  Divinyl chlorophyllide a + NADP+ <=> Divinylprotochlorophyllide + NADPH + H+ (R06286, EC 1.3.1.33)
  Divinylprotochlorophyllide + NADPH + H+ <=> Protochlorophyllide + NADP+ (R06896, EC 1.3.1.75)
  Magnesium protoporphyrin monomethyl ester + 3 NADPH + 3 H+ + 3 Oxygen <=> Divinylprotochlorophyllide + 3 NADP+ + 5 H2O (R10068, EC 1.14.13.81)
  Magnesium protoporphyrin monomethyl ester + 3 S-Adenosyl-L-methionine + H2O <=> Divinylprotochlorophyllide + 3 5'-Deoxyadenosine + 3 H2O (R11494, EC 1.21.98.3)
  Protochlorophyllide + 2 Oxidized ferredoxin <=> Divinylprotochlorophyllide + 2 Reduced ferredoxin + 2 H+ (R11519, EC 1.3.7.13)

Pathways:
  Porphyrin metabolism (map00860)
  Metabolic pathways (map01100)
  Biosynthesis of secondary metabolites (map01110)

Cross-references:
  CAS: 18433-30-2
  PubChem: 13995
  ChEBI: 30619
